temocapril hydrochloride
Rattus norvegicus, Comparative Toxicogenomics Database, MeSH C055603

Effects on cell and tissue processes:
- temocapril hydrochloride inhibits the reaction [Hydrogen Peroxide results in increased apoptotic process], in Carotid Arteries, Endothelial Cells (PMID 15867141)
